(2S)-2-amino-3-(4-hydroxyphenyl)propanal (cpd33830) in ModelSEED biochemistry

formula C9H12NO2, charge 1, mass 166.199; SMILES [NH3+][C@H](C=O)Cc1ccc(O)cc1; InChIKey DXGAIOIQACHYRK-QMMMGPOBSA-O

Synonyms: (2S)-1-(4-hydroxyphenyl)-3-oxopropan-2-aminium; (2S)-1-(p-hydroxyphenyl)-3-oxopropan-2-aminium; L-tyrosinal

MetaCyc CPD-21526; ChEBI 141668

Consumed in:
- NADP + PPi + AMP + (2S)-2-amino-3-(4-hydroxyphenyl)propanal <=> ATP + NADPH + H+ + L-Tyrosine (rxn45806, EC 1.2.1.ah)
- 2 (2S)-2-amino-3-(4-hydroxyphenyl)propanal => H2O + H+ + (2S)-2-[(E)-[(2S)-2-amino-3-(4-hydroxyphenyl)propylidene]amino]-3-(4-hydroxyphenyl)propanal (rxn46763)